Organism: Homo sapiens

Complexes listed under this subunit:
- [this subunit] x4 [PDB; PDB:2c47]

Subunit: CSNK1G2